Target: SLC4A7
Organism: Homo sapiens
Identifier: Q9Y6M7
Protein name: Sodium bicarbonate cotransporter 3

Regulation collected from pathway and interaction resources:
- AR (Androgen receptor) regulates transcription of SLC4A7 [HTRIdb; PMID 20610535]
- KLF4 (Krueppel-like factor 4) induces transcription of SLC4A7 [ExTRI, NTNU.Curated; PMID 24088818]
- SP1 (Transcription factor Sp1) represses transcription of SLC4A7 [ExTRI, NTNU.Curated; PMID 24088818]
- Binding partners, no direction known: CFTR [HPRD, InnateDB; PMID 12403779]; YWHAB [DOMINO, HINT, HPRD, IntAct, SPIKE; PMID 15324660, 17353931, 33961781, 35271311, 17145710]

Intercellular roles and location: cell surface, extracellular, intracellular, plasma membrane, plasma membrane transmembrane, receptor, transmembrane, transporter